Reaction: 11-Deoxycortisol + CYP21A2 <-> Enzyme-ligand complex (SABIO-RK)

Homo sapiens: steroid 21-monooxygenase (EC 1.14.14.16), CYP21A2 (P08686). Source: Human Cytochrome P450 21A2, the Major Steroid 21-Hydroxylase: STRUCTURE OF THE ENZYME·PROGESTERONE SUBSTRATE COMPLEX AND RATE-LIMITING C-H BOND CLEAVAGE (PMID 25855791).
  11-Deoxycortisol + CYP21A2 => Enzyme-ligand complex
  CYP21A2 + 11-Deoxycortisol => Enzyme-ligand complex